CXCL12: innate immunity interactions
Curated in InnateDB. Organism: Homo sapiens.

CXCL12 physically associates with CXCR3 (physical association; CXCR3 DNA). competition binding, epithelial cell, ovary cell line, PMID 9660793
CXCR4 physically associates with CXCL12 (SDF1a) (physical association). nuclear magnetic resonance, PMID 16725153